# Tryprostatin B
KEGG compound C20512

Properties
Formula: C21H25N3O2
Exact mass: 351.1947
Mol weight: 351.44

Reactions
Tryprostatin B + [Reduced NADPH---hemoprotein reductase] + Oxygen <=> 6-Hydroxytryprostatin B + [Oxidized NADPH---hemoprotein reductase] + H2O (R10321, EC 1.14.14.118, 1.14.13.176)
Dimethylallyl diphosphate + Brevianamide F <=> Diphosphate + Tryprostatin B (R10340, EC 2.5.1.106)

Pathways
Staurosporine biosynthesis (map00404)
Metabolic pathways (map01100)
Biosynthesis of secondary metabolites (map01110)

Modules
Fumitremorgin alkaloid biosynthesis, tryptophan + proline => fumitremorgin C/A (M00786)

Cross-references
PubChem: 172232261
